ModelSEED biochemistry: compounds

N(4)-{beta-D-GlcNAc-(1->2)-alpha-D-Man-(1->3)-[beta-D-GlcNAc-(1->2)-alpha-D-Man-(1->6)]-beta-D-Man-(1->4)-beta-D-GlcNAc-(1->4)-[(1->4)-alpha-L-Fuc]-beta-D-GlcNAc}-L-asparaginyl-[protein] (cpd42466): reaction: GDP-beta-L-fucose + N(4)-{beta-D-GlcNAc-(1->2)-alpha-D-Man-(1->3)-[beta-D-GlcNAc-(1->2)-alpha-D-Man-(1->6)]-beta-D-Man-(1->4)-beta-D-GlcNAc-(1->4)-beta-D-GlcNAc}-L-asparaginyl-[protein] <=> GDP + H+ + N(4)-{beta-D-GlcNAc-(1->2)-alpha-D-Man-(1->3)-[beta-D-GlcNAc-(1->2)-alpha-D-Man-(1->6)]-beta-D-Man-(1->4)-beta-D-GlcNAc-(1->4)-[(1->4)-alpha-L-Fuc]-beta-D-GlcNAc}-L-asparaginyl-[protein] (rxn49625)
N(4)-{beta-D-GlcNAc-(1->2)-alpha-D-Man-(1->3)-[beta-D-GlcNAc-(1->2)-alpha-D-Man-(1->6)]-[beta-D-Xyl-(1->2)]-beta-D-Man-(1->4)-beta-D-GlcNAcl-(1->4)-beta-D-GlcNAc}-L-asparaginyl-[protein] (cpd42467): reaction: UDP-xylose + N(4)-{beta-D-GlcNAc-(1->2)-alpha-D-Man-(1->3)-[beta-D-GlcNAc-(1->2)-alpha-D-Man-(1->6)]-beta-D-Man-(1->4)-beta-D-GlcNAc-(1->4)-beta-D-GlcNAc}-L-asparaginyl-[protein] <=> UDP + H+ + N(4)-{beta-D-GlcNAc-(1->2)-alpha-D-Man-(1->3)-[beta-D-GlcNAc-(1->2)-alpha-D-Man-(1->6)]-[beta-D-Xyl-(1->2)]-beta-D-Man-(1->4)-beta-D-GlcNAcl-(1->4)-beta-D-GlcNAc}-L-asparaginyl-[protein] (rxn48632)
N(4)-{beta-D-GlcNAc-(1->2)-alpha-D-Man-(1->3)-[beta-D-GlcNAc-(1->2)-alpha-D-Man-(1->6)]-beta-D-Man-(1->4)-beta-D-GlcNAcl-(1->4)-[alpha-L-Fuc-(1->6)]-beta-D-GlcNAc}-L-asparaginyl-[protein] (cpd42468): reaction: GDP-beta-L-fucose + N(4)-{beta-D-GlcNAc-(1->2)-alpha-D-Man-(1->3)-[beta-D-GlcNAc-(1->2)-alpha-D-Man-(1->6)]-beta-D-Man-(1->4)-beta-D-GlcNAc-(1->4)-beta-D-GlcNAc}-L-asparaginyl-[protein] <=> GDP + H+ + N(4)-{beta-D-GlcNAc-(1->2)-alpha-D-Man-(1->3)-[beta-D-GlcNAc-(1->2)-alpha-D-Man-(1->6)]-beta-D-Man-(1->4)-beta-D-GlcNAcl-(1->4)-[alpha-L-Fuc-(1->6)]-beta-D-GlcNAc}-L-asparaginyl-[protein] (rxn48799)
3-O-(alpha-D-mannosyl)-L-seryl-[protein] (cpd42481): reaction: Dolichyl beta-D-mannosyl phosphate + L-seryl-[protein] <=> H+ + Dolichyl phosphate + 3-O-(alpha-D-mannosyl)-L-seryl-[protein] (rxn49135)
a 4-O-methyl-thymidine in DNA (cpd42482): reaction: L-cysteinyl-[protein] + a 4-O-methyl-thymidine in DNA <=> S-methyl-L-cysteinyl-[protein] + a thymidine in DNA (rxn53497)
a thymidine in DNA (cpd42483): reaction: L-cysteinyl-[protein] + a 4-O-methyl-thymidine in DNA <=> S-methyl-L-cysteinyl-[protein] + a thymidine in DNA (rxn53497)
a cytidine in 18S rRNA (cpd42486): reaction: H2O + ATP + Acetyl-CoA + a cytidine in 18S rRNA <=> ADP + Phosphate + CoA + H+ + an N(4)-acetylcytidine in 18S rRNA (rxn53148)
an N(4)-acetylcytidine in 18S rRNA (cpd42487): reaction: H2O + ATP + Acetyl-CoA + a cytidine in 18S rRNA <=> ADP + Phosphate + CoA + H+ + an N(4)-acetylcytidine in 18S rRNA (rxn53148)
[Rab1 protein]-O(4)-(5'-adenylyl)-L-tyrosine (cpd42488): reaction: H2O + [Rab1 protein]-O(4)-(5'-adenylyl)-L-tyrosine <=> AMP + H+ + [Rab1 protein]-L-tyrosine (rxn53556)
[Rab1 protein]-L-tyrosine (cpd42489): reaction: H2O + [Rab1 protein]-O(4)-(5'-adenylyl)-L-tyrosine <=> AMP + H+ + [Rab1 protein]-L-tyrosine (rxn53556)
a 5-carboxyl-2'-deoxycytidine in DNA (cpd42491): reaction: O2 + 2-Oxoglutarate + a 5-formyl-2'-deoxycytidine in DNA <=> CO2 + Succinate + H+ + a 5-carboxyl-2'-deoxycytidine in DNA (rxn53578)
an N(4)-acetylcytidine in tRNA (cpd42493): reaction: H2O + ATP + Acetyl-CoA + a cytidine in tRNA <=> ADP + Phosphate + CoA + H+ + an N(4)-acetylcytidine in tRNA (rxn53587)
an N(4)-methyl-2'-deoxycytidine in DNA (cpd42494): reaction: S-Adenosyl-L-methionine + a 2'-deoxycytidine in DNA <=> S-Adenosyl-homocysteine + H+ + an N(4)-methyl-2'-deoxycytidine in DNA (rxn49100)
[peroxiredoxin]-S-hydroxy-L-cysteine (cpd42495): reaction: ATP + Protein dithiol + [peroxiredoxin]-S-hydroxy-S-oxy-L-cysteine <=> ADP + Phosphate + H+ + Protein disulfide + [peroxiredoxin]-S-hydroxy-L-cysteine (rxn49149)
L-seryl-[3-hydroxy-3-methylglutaryl-coenzyme A reductase] (cpd42502): reaction: ATP + L-seryl-[3-hydroxy-3-methylglutaryl-coenzyme A reductase] <=> ADP + H+ + O-phospho-L-seryl-[3-hydroxy-3-methylglutaryl-coenzyme A reductase] (rxn49530)
O-phospho-L-seryl-[3-hydroxy-3-methylglutaryl-coenzyme A reductase] (cpd42503): reaction: ATP + L-seryl-[3-hydroxy-3-methylglutaryl-coenzyme A reductase] <=> ADP + H+ + O-phospho-L-seryl-[3-hydroxy-3-methylglutaryl-coenzyme A reductase] (rxn49530)
L-seryl-[3-methyl-2-oxobutanoate dehydrogenase] (cpd42504): reaction: ATP + L-seryl-[3-methyl-2-oxobutanoate dehydrogenase] <=> ADP + H+ + O-phospho-L-seryl-[3-methyl-2-oxobutanoate dehydrogenase] (rxn49130)
O-phospho-L-seryl-[3-methyl-2-oxobutanoate dehydrogenase] (cpd42505): reaction: ATP + L-seryl-[3-methyl-2-oxobutanoate dehydrogenase] <=> ADP + H+ + O-phospho-L-seryl-[3-methyl-2-oxobutanoate dehydrogenase] (rxn49130)
L-seryl-[I-kappa-B protein] (cpd42506): reaction: ATP + L-seryl-[I-kappa-B protein] <=> ADP + H+ + O-phospho-L-seryl-[I-kappa-B protein] (rxn49252)
O-phospho-L-seryl-[I-kappa-B protein] (cpd42507): reaction: ATP + L-seryl-[I-kappa-B protein] <=> ADP + H+ + O-phospho-L-seryl-[I-kappa-B protein] (rxn49252)
L-seryl-[tau protein] (cpd42508): reaction: ATP + L-seryl-[tau protein] <=> ADP + H+ + O-phospho-L-seryl-[tau protein] (rxn48787)
O-phospho-L-seryl-[tau protein] (cpd42509): reaction: ATP + L-seryl-[tau protein] <=> ADP + H+ + O-phospho-L-seryl-[tau protein] (rxn48787)
L-threonyl-[tau protein] (cpd42510): reaction: ATP + L-threonyl-[tau protein] <=> ADP + H+ + O-phospho-L-threonyl-[tau protein] (rxn53593)
O-phospho-L-threonyl-[tau protein] (cpd42511): reaction: ATP + L-threonyl-[tau protein] <=> ADP + H+ + O-phospho-L-threonyl-[tau protein] (rxn53593)
N(6)-butanoyl-L-lysyl-[protein] (cpd42513): reaction: Butyryl-CoA + L-lysyl-[protein] <=> CoA + H+ + N(6)-butanoyl-L-lysyl-[protein] (rxn53595)
L-seryl-[Fas-activated protein] (cpd42516): reaction: ATP + L-seryl-[Fas-activated protein] <=> ADP + H+ + O-phospho-L-seryl-[Fas-activated protein] (rxn49018)
O-phospho-L-seryl-[Fas-activated protein] (cpd42517): reaction: ATP + L-seryl-[Fas-activated protein] <=> ADP + H+ + O-phospho-L-seryl-[Fas-activated protein] (rxn49018)
L-threonyl-[Fas-activated protein] (cpd42518): reaction: ATP + L-threonyl-[Fas-activated protein] <=> ADP + H+ + O-phospho-L-threonyl-[Fas-activated protein] (rxn53597)
O-phospho-L-threonyl-[Fas-activated protein] (cpd42519): reaction: ATP + L-threonyl-[Fas-activated protein] <=> ADP + H+ + O-phospho-L-threonyl-[Fas-activated protein] (rxn53597)
L-threonyl-[myosin heavy-chain] (cpd42520): reaction: ATP + L-threonyl-[myosin heavy-chain] <=> ADP + H+ + O-phospho-L-threonyl-[myosin heavy-chain] (rxn48681)
O-phospho-L-threonyl-[myosin heavy-chain] (cpd42521): reaction: ATP + L-threonyl-[myosin heavy-chain] <=> ADP + H+ + O-phospho-L-threonyl-[myosin heavy-chain] (rxn48681)
L-seryl-[acetyl-CoA carboxylase] (cpd42522): reaction: ATP + L-seryl-[acetyl-CoA carboxylase] <=> ADP + H+ + O-phospho-L-seryl-[acetyl-CoA carboxylase] (rxn49341)
O-phospho-L-seryl-[acetyl-CoA carboxylase] (cpd42523): reaction: ATP + L-seryl-[acetyl-CoA carboxylase] <=> ADP + H+ + O-phospho-L-seryl-[acetyl-CoA carboxylase] (rxn49341)
apo-[BtrI ACP] (cpd42524): reaction: CoA + apo-[BtrI ACP] <=> Adenosine 3-5-bisphosphate + H+ + holo-[BtrI ACP] (rxn53608)
L-histidyl-[ribosomal protein uL15] (cpd42531): reaction: O2 + 2-Oxoglutarate + L-histidyl-[ribosomal protein uL15] <=> CO2 + Succinate + (3S)-3-hydroxy-L-histidyl-[ribosomal protein uL15] (rxn53622)
(3S)-3-hydroxy-L-histidyl-[ribosomal protein uL15] (cpd42532): reaction: O2 + 2-Oxoglutarate + L-histidyl-[ribosomal protein uL15] <=> CO2 + Succinate + (3S)-3-hydroxy-L-histidyl-[ribosomal protein uL15] (rxn53622)
[mycoredoxin]-S-mycothiol-L-cysteine (cpd42533): reaction: H+ + arseno-mycothiol + L-Cysteine-Desulfurases <=> Arsenite + [mycoredoxin]-S-mycothiol-L-cysteine (rxn53625)
5-methoxycarbonylmethoxyuridine(34) in tRNA (cpd42534): reaction: S-Adenosyl-L-methionine + 5-carboxymethoxyuridine(34) in tRNA <=> S-Adenosyl-homocysteine + 5-methoxycarbonylmethoxyuridine(34) in tRNA (rxn53628)
3-O-(N-acetyl-beta-D-glucosaminyl-(1->2)-alpha-D-mannosyl)-L-threonyl-[protein] (cpd42543): reaction: UDP-N-acetylglucosamine + 3-O-(alpha-D-Mannosyl)-L-threonyl-[protein] <=> UDP + H+ + 3-O-(N-acetyl-beta-D-glucosaminyl-(1->2)-alpha-D-mannosyl)-L-threonyl-[protein] (rxn53638)
cytidine(49) in tRNA precursor (cpd42544): reaction: S-Adenosyl-L-methionine + cytidine(49) in tRNA precursor <=> S-Adenosyl-homocysteine + H+ + 5-methylcytidine(49) in tRNA precursor (rxn53641)
5-methylcytidine(49) in tRNA precursor (cpd42545): reaction: S-Adenosyl-L-methionine + cytidine(49) in tRNA precursor <=> S-Adenosyl-homocysteine + H+ + 5-methylcytidine(49) in tRNA precursor (rxn53641)
cytidine(48) in tRNA precursor (cpd42546): reaction: S-Adenosyl-L-methionine + cytidine(48) in tRNA precursor <=> S-Adenosyl-homocysteine + H+ + 5-methylcytidine(48) in tRNA precursor (rxn53640)
5-methylcytidine(48) in tRNA precursor (cpd42547): reaction: S-Adenosyl-L-methionine + cytidine(48) in tRNA precursor <=> S-Adenosyl-homocysteine + H+ + 5-methylcytidine(48) in tRNA precursor (rxn53640)
5-methylcytidine(34) in mitochondrial tRNA(Met) (cpd42548): reaction: 2 O2 + 2 2-Oxoglutarate + 5-methylcytidine(34) in mitochondrial tRNA(Met) <=> H2O + 2 CO2 + 2 Succinate + 5-formylcytidine(34) in mitochondrial tRNA(Met) (rxn53642)
5-formylcytidine(34) in mitochondrial tRNA(Met) (cpd42549): reaction: 2 O2 + 2 2-Oxoglutarate + 5-methylcytidine(34) in mitochondrial tRNA(Met) <=> H2O + 2 CO2 + 2 Succinate + 5-formylcytidine(34) in mitochondrial tRNA(Met) (rxn53642)
a 2'-O-methyluridine in rRNA (cpd42550): reaction: S-Adenosyl-L-methionine + a uridine in rRNA <=> S-Adenosyl-homocysteine + H+ + a 2'-O-methyluridine in rRNA (rxn53643)
[ribosomal protein uS12]-L-proline (cpd42552): reaction: O2 + 2-Oxoglutarate + [ribosomal protein uS12]-L-proline <=> CO2 + Succinate + [ribosomal protein uS12]-(3S)-3-hydroxy-L-proline (rxn53644)
[ribosomal protein uS12]-(3S)-3,4-dihydroxy-L-proline (cpd42553): reaction: O2 + 2-Oxoglutarate + [ribosomal protein uS12]-(3S)-3-hydroxy-L-proline <=> CO2 + Succinate + [ribosomal protein uS12]-(3S)-3,4-dihydroxy-L-proline (rxn53645)
a 5'-end (N(2),N(2),N(7)-trimethyl 5'-triphosphoguanosine)-(purine-ribonucleoside) in mRNA (cpd42555): reaction: S-Adenosyl-L-methionine + a 5'-end (N(2),N(7)-dimethyl 5'-triphosphoguanosine)-(purine-ribonucleoside) in mRNA <=> S-Adenosyl-homocysteine + H+ + a 5'-end (N(2),N(2),N(7)-trimethyl 5'-triphosphoguanosine)-(purine-ribonucleoside) in mRNA (rxn53647)
L-asparaginyl-[hypoxia-inducible factor alpha subunit] (cpd42560): reaction: O2 + 2-Oxoglutarate + L-asparaginyl-[hypoxia-inducible factor alpha subunit] <=> CO2 + Succinate + (3S)-3-hydroxy-L-asparaginyl-[hypoxia-inducible factor alpha subunit] (rxn53671)
(3S)-3-hydroxy-L-asparaginyl-[hypoxia-inducible factor alpha subunit] (cpd42561): reaction: O2 + 2-Oxoglutarate + L-asparaginyl-[hypoxia-inducible factor alpha subunit] <=> CO2 + Succinate + (3S)-3-hydroxy-L-asparaginyl-[hypoxia-inducible factor alpha subunit] (rxn53671)
L-histidyl-[ankyrin-repeat domain protein] (cpd42562): reaction: O2 + 2-Oxoglutarate + L-histidyl-[ankyrin-repeat domain protein] <=> CO2 + Succinate + (3S)-3-hydroxy-L-histidyl-[ankyrin-repeat domain protein] (rxn53670)
(3S)-3-hydroxy-L-histidyl-[ankyrin-repeat domain protein] (cpd42563): reaction: O2 + 2-Oxoglutarate + L-histidyl-[ankyrin-repeat domain protein] <=> CO2 + Succinate + (3S)-3-hydroxy-L-histidyl-[ankyrin-repeat domain protein] (rxn53670)
L-asparaginyl-[ankyrin-repeat domain protein] (cpd42564): reaction: O2 + 2-Oxoglutarate + L-asparaginyl-[ankyrin-repeat domain protein] <=> CO2 + Succinate + (3S)-3-hydroxy-L-asparaginyl-[ankyrin-repeat domain protein] (rxn53672)
(3S)-3-hydroxy-L-asparaginyl-[ankyrin-repeat domain protein] (cpd42565): reaction: O2 + 2-Oxoglutarate + L-asparaginyl-[ankyrin-repeat domain protein] <=> CO2 + Succinate + (3S)-3-hydroxy-L-asparaginyl-[ankyrin-repeat domain protein] (rxn53672)